Synthesis of CL

Organism: Homo sapiens
Source: Reactome R-HSA-1483076; GO: cardiolipin biosynthetic process (GO:0032049)

Cardiolipin(CL) is synthesized in the inner mitochondrial membrane, when phosphatidylglycerol (PG) and cytidine diphosphate-diacylglycerol (CDP-DAG) are converted into CL. In addition to be synthesized in mitochondria, CDP-DAG may also be imported from ER to serve as the cardiolipin precursor pool. PGP (phosphatidylglycerol phosphate) catalyzes rate limiting step of cardiolipin biosynthesis.
PMID: 16547353, 16678169

Part of: Glycerophospholipid biosynthesis

Steps:

1. PG and CDP-DAG are converted to CL by CRLS1
Inputs: PG [mitochondrial inner membrane] + CDP-DAG [mitochondrial inner membrane]
Outputs: CL [mitochondrial inner membrane] + CMP [mitochondrial matrix]
Catalysed by: CRLS1 [mitochondrial inner membrane], cardiolipin synthase (CMP-forming) activity (EC 2.7.8.41)
At the inner mitochondrial membrane (IM), cardiolipin synthase (CRLS1) converts phosphatidylglycerol (PG) and cytidine diphosphate-diacylglycerol (CDP-DAG) into cardiolipin (CL) (Lu et al. 2006, Houtkooper et al. 2006).
Where:
  PG = 1,2-diacyl-sn-glycero-3-phospho-(1'-sn-glycerol)(1-)
  CDP-DAG = CDP-diacylglycerol(2-)
  CL = cardiolipin
  CMP = cytidine 5'-monophosphate(2-)
PMID: 16547353, 16678169
Follows, from another pathway: PA is converted to CDP-DAG by CDS2 (in Synthesis of PG); PTPMT1 dephosphorylates PGP to PG (in Synthesis of PG)
Leads on, in another pathway, to: CL and 1-acyl LPE are converted to MLCL and PE by TAZ (IM) (Reversible) (in Acyl chain remodeling of CL); CL and 1-acyl LPC are converted to MLCL and PC by TAZ (IM) (Reversible) (in Acyl chain remodeling of CL); CL is hydrolyzed to MLCL by PLA2G6 (IM) (in Acyl chain remodeling of CL)

Members (1): CRLS1